Reaction: 1-methyladenosine + H2O = aldehydo-D-ribose + 1-methyladenine
Mass and charge balanced.
Compounds:
- 1-methyladenosine (MNXM4237; chebi:16020), C11H15N5O4, charge 0, SMILES CN1C=NC2=C(N=CN2[C@@H]2O[C@H](CO)[C@@H](O)[C@H]2O)C1=N
- H2O (WATER; mnx:WATER), H2O, charge 0, SMILES [H]O[H]
- aldehydo-D-ribose (MNXM732918; chebi:47014), C5H10O5, charge 0, SMILES O=C[C@H](O)[C@H](O)[C@H](O)CO
- 1-methyladenine (MNXM735901; chebi:18083), C6H7N5, charge 0, SMILES CN1C=NC2=NC=NC2=C1N

The same reaction in each source database:
- ModelSEED: H2O + 1-Methyladenosine = 1-Methyladenine + RIBOSE

Names: 1-methyladenosine nucleosidase; 1-METHYLADENOSINE-NUCLEOSIDASE-RXN.c; 1-methyladenosine hydrolase; 1-methyladenosine ribohydrolase
EC numbers: 3.2.2.13 (1-methyladenosine nucleosidase)
Source identifiers: ModelSEED rxn16848
MetaNetX MNXR173898
